Class: enzyme

Members:
- N-Acylphosphatidylethanolamine-phospholipase D: NAPEPLD (N-acyl phosphatidylethanolamine phospholipase D)
- Fatty acid amide hydrolase: FAAH (fatty acid amide hydrolase)
- Fatty acid amide hydrolase-2: FAAH2 (fatty acid amide hydrolase 2)
- N-Acylethanolamine acid amidase: NAAA (N-acylethanolamine acid amidase)

Target family: N-Acylethanolamine turnover